Biotin biosynthesis in Synechococcus sp. (strain CC9311)

Class: Cofactor biosynthesis

Sub-pathway: biotin from 7,8-diaminononanoate
Step 2 of 2: Biotin synthase, gene bioB (sync_1032), UniProt Q0IBC8, EC 2.8.1.6
  (4R,5S)-dethiobiotin + (sulfur carrier)-SH + 2 reduced [2Fe-2S]-[ferredoxin] + 2 S-adenosyl-L-methionine = (sulfur carrier)-H + biotin + 2 5'-deoxyadenosine + 2 L-methionine + 2 oxidized [2Fe-2S]-[ferredoxin] [RHEA:22060]
  Cofactors: [4Fe-4S] cluster, [2Fe-2S] cluster
  Function: Catalyzes the conversion of dethiobiotin (DTB) to biotin by the insertion of a sulfur atom into dethiobiotin via a radical-based mechanism.
  Evidence for the pathway: by sequence model
